Compound: Aciclovir
KEGG compound C06810
Also called: Acyclovir

Properties:
- Formula: C8H11N5O3
- Exact mass: 225.0862
- Mol weight: 225.21

Pathways:
- Bile secretion (map04976)

Classification:
- Prodrugs [br08324.html]

Comment:
- Same as: D00222

Cross-references:
- CAS: 59277-89-3
- PubChem: 9029
- ChEBI: 2453
- PDB-CCD: AC2[PDBj]
- J-GLOBAL: J11.247J
